Causal activity model. Organism: Mus musculus.

1. glyceryl-ether monooxygenase activity, enabled by Agmo [PMID 20643956, PMID 33726865]
   occurs in: endoplasmic reticulum membrane [PMID 20643956]
   part of: triglyceride biosynthetic process
   provides input for step 2 (Gk glycerol kinase activity)
2. glycerol kinase activity, enabled by Gk [PMID 9302256]
   occurs in: cytosol [PMID 27713003]
   part of: triglyceride biosynthetic process [PMID 9302256]
   provides input for step 3 (Gpam glycerol-3-phosphate O-acyltransferase activity)
3. glycerol-3-phosphate O-acyltransferase activity, enabled by Gpam [PMID 12417724]
   occurs in: mitochondrial outer membrane [PMID 17493869, PMID 18339309]
   part of: triglyceride biosynthetic process [PMID 12417724]
   provides input for step 4 (lipid carrier activity)
4. lipid carrier activity
   ends in: endoplasmic reticulum membrane
   starts from: mitochondrial outer membrane
   provides input for step 5 (Agpat2 1-acylglycerol-3-phosphate O-acyltransferase activity)
5. 1-acylglycerol-3-phosphate O-acyltransferase activity, enabled by Agpat2 [PMID 15367102]
   occurs in: endoplasmic reticulum membrane [PMID 16449762]
   part of: triglyceride biosynthetic process [PMID 16495223]
   provides input for step 6 (Lpin2 phosphatidate phosphatase activity)
6. phosphatidate phosphatase activity, enabled by Lpin2 [PMID 17158099]
   occurs in: endoplasmic reticulum membrane [PMID 18694939]
   part of: triglyceride biosynthetic process [PMID 19136718]
   provides input for step 7 (Dgat2 diacylglycerol O-acyltransferase activity)
7. diacylglycerol O-acyltransferase activity, enabled by Dgat2 [PMID 21680734, PMID 23066022]
   occurs in: endoplasmic reticulum membrane [PMID 21680734]
   part of: triglyceride biosynthetic process [PMID 21680734]
   small-molecule inhibitor (-): magnesium(2+) [PMID 11481335]

Gene products: Agmo, Agpat2, Dgat2, Gk, Gpam, Lpin2

Model: Triglyceride biosynthetic process 1 (Mouse)
Derived from: gomodel:R-HSA-75109